Left side:
- (2S)-3-(4-hydroxyphenyl)-2-[(E)-{[(2R,3S,4R,5R)-2,3,4,5-tetrahydroxyoxan-2-yl]methylidene}amino]propanoate: CHEBI:228152; formula C15H18NO8, charge -1; SMILES O=C([O-])[C@H](Cc1ccc(O)cc1)/N=C/[C@@]1(O)OC[C@@H](O)[C@@H](O)[C@@H]1O
- H2O [water]: CHEBI:15377; formula H2O, charge 0; SMILES O
- H(+) [hydron]: CHEBI:15378; formula H, charge 1; SMILES [H+]
Right side:
- 2-dehydro-D-glucose [2-dehydro-D-glucopyranose]: CHEBI:16609; formula C6H10O6, charge 0; SMILES O=C1C(O)O[C@H](CO)[C@@H](O)[C@@H]1O
- L-tyrosine [L-tyrosine zwitterion]: CHEBI:58315; formula C9H11NO3, charge 0; SMILES [NH3+][C@@H](Cc1ccc(O)cc1)C(=O)[O-]
Reaction SMILES (left to right): O=C([O-])[C@H](CC1=CC=C(O)C=C1)/N=C/[C@@]1(O)OC[C@@H](O)[C@@H](O)[C@@H]1O.[H]O[H].[H+]>>O=C1C(O)O[C@H](CO)[C@@H](O)[C@@H]1O.[NH3+][C@@H](CC1=CC=C(O)C=C1)C(=O)[O-]
Status: approved, chemically balanced.

Literature: PMID:14568004, PMID:12506967

These participants make up RHEA:77851: (2S)-3-(4-hydroxyphenyl)-2-[(E)-{[(2R,3S,4R,5R)-2,3,4,5-tetrahydroxyoxan-2-yl]methylidene}amino]propanoate + H2O + H(+) = 2-dehydro-D-glucose + L-tyrosine
Comment: RHEA:77851 part of RHEA:77843 This reaction may occur spontaneously. Published in: Horiuchi, T., Kurokawa, T. and Saito, N. Purification and properties of fructosyl-amino acid oxidase from Corynebacterium sp. 2-4-1. Agr Biol Chem Tokyo 53 (1989) 103–110. DOI: 10.1080/00021369.1989.10869245
Specific form of: an (E)-{[(2R,3S,4R,5R)-2,3,4,5-tetrahydroxyoxan-2-yl]methylidene}amine + H2O + H(+) = an aliphatic amine + 2-dehydro-D-glucose (RHEA:77795)
